# Landiolol hydrochloride (JAN/USAN)
KEGG drug D01847
Also called: ONO 1101 hydrochloride; Onoact (TN); Rapiblyk (TN)

Properties:
* Formula: C25H39N3O8. HCl
* Exact mass: 545.2504
* Mol weight: 546.05

Efficacy:
* Antiarrhythmic, beta1-Adrenergic receptor antagonist

Diseases:
* Atrial fibrillation

Targets:
* ADRB1

Pathways of the targets:
* Neuroactive ligand-receptor interaction (hsa04080)
* Adrenergic signaling in cardiomyocytes (hsa04261)

Class:
* Cardiovascular agent
* DG01466  Adrenergic receptor antagonist
* DG01464  beta-Adrenergic receptor antagonist (Beta blocker)
* DG01461  beta1-Adrenergic receptor antagonist
* DG01653  Antiarrhythmics
* DG01806  Class II antiarrhythmic agent

Classification:
* Anatomical Therapeutic Chemical (ATC) classification > C CARDIOVASCULAR SYSTEM > C07 BETA BLOCKING AGENTS > C07A BETA BLOCKING AGENTS > C07AB Beta blocking agents, selective > C07AB14 Landiolol
* Therapeutic category of drugs in Japan > 2  Agents affecting individual organs > 21  Cardiovascular agents > 212  Antiarrhythmic agents > 2123  Beta blockers
* Drug groups > Cardiovascular agent > DG01466  Adrenergic receptor antagonist > DG01464  beta-Adrenergic receptor antagonist (Beta blocker) > DG01461  beta1-Adrenergic receptor antagonist > DG03235  Landiolol
* Drug groups > Cardiovascular agent > DG01653  Antiarrhythmics > DG01806  Class II antiarrhythmic agent > DG03235  Landiolol
* Drug classes > Cardiovascular agent > DG01653  Antiarrhythmics
* Target-based classification of drugs > G Protein-coupled receptors > Rhodopsin family > Adrenaline > ADRB1
* New drug approvals in the USA [br08319.html] > New molecular entities and new therapeutic biological products
* New drug approvals in Japan [br08318.html] > Drugs with new active ingredients
* New drug approvals in the USA, Europe and Japan [br08328.html] > Approval dates by FDA, EMA and PMDA

Comment:
* Therapeutic category: 2123
* ATC code: C07AB14
* Chemical structure group: DG03235
* Product (DG03235): D01847<JP/US>

Cross-references:
* CAS: 144481-98-1
* PubChem: 7848909
* ChEBI: 31760
* LigandBox: D01847
* NIKKAJI: J1.874.077J
